Caption: Schematic diagram of the CSFV life cycle. (A) Interactions between Erns and host cellular heparan sulfate (HS) and/or laminin receptor (LamR) mediate virus attachment. (B) Virus binds to an unknown entry receptor(s) and triggers clathrin-mediated endocytosis. (C) Low pH facilitates viral envelope and membrane fusion. (D) Translation and processing of viral proteins. (E) Viral genome replication. (F) Virion morphogenesis harbors an unknown strategy. (G) Mature virions are released from the cell via an unknown secretory pathway. +, positive-strand genomic RNA; +/−, positive- and negative-strand replicative intermediate.
Paper: Complex Virus–Host Interactions Involved in the Regulation of Classical Swine Fever Virus Replication: A Minireview. Su Li, et al. Viruses. 2017 Jul;9(7):171. PMC5537663, F3
Pathway figure: Schematic diagram of the CSFV life cycle
